Reaction: H2O + 2-Aminobenzoyl-QIIFQQPQQS-3-nitrotyrosine-PPD <-> QPQQS-3-nitrotyrosine-PPD + 2-Aminobenzoyl-QIIFQ (SABIO-RK)

Hordeum vulgare: Cysteine endopeptidases (EC 3.4.22). Source: Substrate specificity of barley cysteine endoproteases EP-A and EP-B (PMID 9576795).
  2-Aminobenzoyl-QIIFQQPQQS-3-nitrotyrosine-PPD + H2O => 2-Aminobenzoyl-QIIFQ + QPQQS-3-nitrotyrosine-PPD